gamma-Aminobutyric Acid
Drosophila simulans, Comparative Toxicogenomics Database, MeSH D005680

Interactions in context:
- gamma-Aminobutyric Acid inhibits the reaction [1-(4-ethynylphenyl)-4-propyl-2,6,7-trioxabicyclo(2.2.2)octane binds to RDL protein] (PMID 7885191)
